Text mining of the figure suggests these Homo sapiens genes: IRS1, PTEN, GRB2, MTOR, ELK1, BAD, PCNA

Caption: Insulin-like growth factor-I receptor signaling pathway. Insulin-like growth factor-I (IGF-I), IGF-II and to a lesser extent, insulin, can bind to IGF-IR and promote a conformational change that leads to the autophosphorylation and activation of the IGF-IR. Phosphorylated receptor recruits specific docking proteins including IRS1-4, Shc and 14-3-3 which trigger mainly the PI3K/AKT/mTOR and the RAF/MEK/ERK signaling pathways. Activation of the IGF-IR induces protein and glycogen synthesis, glucose uptake, cell proliferation, migration and survival and cell differentiation depending on the cell type. See text for more details. GSK-3β: Glycogen synthase kinase-3; mTOR: Mammalian target of rapamycin; PTEN: Phosphatase and tensin homolog; PI3K: Phosphatidylinositide 3-kinase; AKT/PKB: Protein kinase B; NFKB: Nuclear factor kappa-light-chain-enhancer of activated B cells; Bcl-2: B-cell lymphoma 2; IRS-2: Insulin receptor substrate 2; FOXO: Forkhead box protein O1; PCNA: Proliferating cell nuclear antigen; RAF: Rapidly Accelerated Fibrosarcoma; MEK: Mitogen-Activated Protein Kinase; ERK: Extracellular-signal-regulated kinase; ELK1: ETS-Like kinase; ELK1: ETS-Like kinase.
Paper: Targeting the insulin-like growth factor pathway in hepatocellular carcinoma. Mónica Enguita-Germán, et al. World J Hepatol. 2014 Oct 27;6(10):716-737. PMC4209417, Figure 2
Pathway figure: Insulin-like growth factor-I receptor signaling pathway
